Regulon: YtrA regulon
Organism: Lactobacillus casei ATCC 334
Source: RegPrecise 3
Regulator type: Transcription factor
Regulation mode: repressor
Size: 1 genes in 1 operons
Method: comparative genomics reconstruction; positions are relative to the first gene's start codon
Biological process: Hypothetical ABC transporter
Regulator family: GntR/Others
Regulator locus tag: LSEI_2244
Regulog: YtrA - Lactobacillaceae

Regulated operons:
Operon ytrA
  Site: GTGTACTACGTATAATAGTACAC at -46 (score 6.9)
  ytrA (LSEI_2244): Predicted transcriptional regulator, GntR family
